Reaction: ATP + Ethanolamine <-> ADP + Ethanolamine phosphate (SABIO-RK)
Pathways: Glycerophospholipid metabolism; Metabolic pathways
KEGG Reaction: R01468
MetaNetX Reaction: MNXR97969
Rhea Reaction: 13069
MetaCyc Reaction: ETHANOLAMINE-KINASE-RXN

Homo sapiens: ethanolamine kinase (EC 2.7.1.82), CHKA (P35790). Source: Differential role of human choline kinase alpha and beta enzymes in lipid metabolism: implications in cancer onset and treatment (PMID 19915674).
  Ethanolamine + ATP => Ethanolamine phosphate + ADP; rate law Michaelis-Menten; recombinant; pH 8, 37 °C; concentration(ATP) 0.01 M, Km(Ethanolamine) 0.01201 ± 0.00214 M, concentration(Ethanolamine) 0 to 0.0002 M
Homo sapiens: ethanolamine kinase (EC 2.7.1.82), CHKB (Q9Y259). Source: Differential role of human choline kinase alpha and beta enzymes in lipid metabolism: implications in cancer onset and treatment (PMID 19915674).
  ATP + Ethanolamine => ADP + Ethanolamine phosphate; rate law Michaelis-Menten; recombinant; pH 8, 37 °C; Km(Ethanolamine) 0.00201 ± 0.00042 M, concentration(ATP) 0.01 M, concentration(Ethanolamine) 0 to 0.0002 M
Rattus norvegicus: ethanolamine kinase (EC 2.7.1.82).
  ATP + Ethanolamine => Ethanolamine phosphate + ADP; rate law Michaelis-Menten; pH 8.5, 37 °C; concentration(ATP) 0.003 M, concentration(Ethanolamine) 0 to 0.0005 M, Km(Ethanolamine) 0.0001 M, Vmax 7.667e-06 ± 6.667e-07 mol s^-1 g^-1
  Ethanolamine + ATP => ADP + Ethanolamine phosphate; rate law Noncompetitive inhibition; pH 8.5, 37 °C; Ki(Choline) 2e-05 M, concentration(Ethanolamine) 0 to 0.0005 M, concentration(Choline) 0 to 3e-05 M, Vmax 7.667e-06 ± 6.667e-07 mol s^-1 g^-1, concentration(ATP) 0.003 M, Km(Ethanolamine) 0.0001 M
  ATP + Ethanolamine => ADP + Ethanolamine phosphate; rate law Competitive inhibition; pH 8.5, 37 °C; concentration(Ethanolamine) 0.0005 M, Vmax 7.667e-06 ± 6.667e-07 mol s^-1 g^-1, concentration(Choline) 0 to 3e-05 M, Ki(Choline) 2e-05 M, concentration(ATP) 0 to 0.003 M
Rattus norvegicus: ethanolamine kinase (EC 2.7.1.82). Source: Choline kinase and ethanolamine kinase are separate, soluble enzymes in rat liver (PMID 199433).
  Ethanolamine + ATP => Ethanolamine phosphate + ADP; tissue liver; pH 8.5, 37 °C; concentration(ATP) 0.003 M, Km(Ethanolamine) 0.0077 M, concentration(Ethanolamine) 0.0005 to 0.002 M
  ATP + Ethanolamine => Ethanolamine phosphate + ADP; tissue liver; inhibited by Choline; rate law Mixed inhibition; pH 8.5, 37 °C; Ki(ATP) 0.003 M, concentration(Choline) 0 to 0.0004 M